Organism: Homo sapiens
Cofactors: 2 FAD
EC: 1.8.1.4
Copies in the complex: 2

Function:
Lipoamide dehydrogenase is a component of the glycine cleavage system as well as of the alpha-ketoacid dehydrogenase complexes. Involved in the hyperactivation of spermatazoa during capacitation and in the spermatazoal acrosome reaction.

Reactions catalysed:
Dihydrolipoamide + NAD => Lipoamide + NADH + Hydrogen Ion
Dihydrolipoamide => Lipoamide

Enzyme or complex: Dihydrolipoyl dehydrogenase E3 (Dihydrolipoyl dehydrogenase, mitochondrial, DLD, UniProt P09622)